MNXR157329: Fatty Acid Beta Oxidation (C12:3->C10:2), Mitochondrial

Reaction: NADH (MNXM10) + acetyl-CoA (MNXM1104266) + H(+) (MNXM1) + (4Z,7Z)-decadienoyl-CoA (MNXM744685) = CoA (MNXM727276) + (2E,6Z,9Z)-dodecatrienoyl-CoA (MNXM744411) + NAD(+) (MNXM8) + H2O (WATER)
Mass and charge balanced.
Compounds:
- NADH (MNXM10; chebi:57945), C21H27N7O14P2, charge -2, SMILES NC(=O)C1=CN([C@@H]2O[C@H](COP(=O)([O-])OP(=O)([O-])OC[C@H]3O[C@@H](N4C=NC5=C4N=CN=C5N)[C@H](O)[C@@H]3O)[C@@H](O)[C@H]2O)C=CC1
- acetyl-CoA (MNXM1104266; chebi:57288), C23H34N7O17P3S, charge -4, SMILES CC(=O)SCCNC(=O)CCNC(=O)[C@H](O)C(C)(C)COP(=O)([O-])OP(=O)([O-])OC[C@H]1O[C@@H](N2C=NC3=C2N=CN=C3N)[C@H](O)[C@@H]1OP(=O)([O-])[O-]
- H(+) (MNXM1; mnx:PROTON), H, charge 1, SMILES [H+]
- (4Z,7Z)-decadienoyl-CoA (MNXM744685; chebi:233850), C31H46N7O17P3S, charge -4, SMILES CC/C=C\C/C=C\CCC(=O)SCCNC(=O)CCNC(=O)[C@H](O)C(C)(C)COP(=O)([O-])OP(=O)([O-])OC[C@H]1O[C@@H](N2C=NC3=C2N=CN=C3N)[C@H](O)[C@@H]1OP(=O)([O-])[O-]
- CoA (MNXM727276; chebi:57287), C21H32N7O16P3S, charge -4, SMILES CC(C)(COP(=O)([O-])OP(=O)([O-])OC[C@H]1O[C@@H](N2C=NC3=C2N=CN=C3N)[C@H](O)[C@@H]1OP(=O)([O-])[O-])[C@@H](O)C(=O)NCCC(=O)NCCS
- (2E,6Z,9Z)-dodecatrienoyl-CoA (MNXM744411; chebi:233847), C33H48N7O17P3S, charge -4, SMILES CC/C=C\C/C=C\CC/C=C/C(=O)SCCNC(=O)CCNC(=O)[C@H](O)C(C)(C)COP(=O)([O-])OP(=O)([O-])OC[C@H]1O[C@@H](N2C=NC3=C2N=CN=C3N)[C@H](O)[C@@H]1OP(=O)([O-])[O-]
- NAD(+) (MNXM8; chebi:57540), C21H26N7O14P2, charge -1, SMILES NC(=O)C1=CC=C[N+]([C@@H]2O[C@H](COP(=O)([O-])OP(=O)([O-])OC[C@H]3O[C@@H](N4C=NC5=C4N=CN=C5N)[C@H](O)[C@@H]3O)[C@@H](O)[C@H]2O)=C1
- H2O (WATER; mnx:WATER), H2O, charge 0, SMILES [H]O[H]

The same reaction in each source database:
- BiGG FAOXC123C102m (Fatty Acid Beta Oxidation (C12:3->C10:2), Mitochondrial): Acetyl-CoA + H+ + Nicotinamide adenine dinucleotide - reduced + 4,7-Decadienoyl Coenzyme A = Coenzyme A + H2O H2O + Nicotinamide adenine dinucleotide + 2,6,9-Dodecatrienoyl Coenzyme A
- BiGG FAOXC123C102x (Fatty Acid Beta Oxidation (C12:3->C10:2), Peroxisomal): Acetyl-CoA + H+ + Nicotinamide adenine dinucleotide - reduced + 4,7-Decadienoyl Coenzyme A = Coenzyme A + H2O H2O + Nicotinamide adenine dinucleotide + 2,6,9-Dodecatrienoyl Coenzyme A
